glycoursodeoxycholate(out) = glycoursodeoxycholate(in)
Rhea reaction RHEA:71847

Left side:
- glycoursodeoxycholate (outside): CHEBI:132030; formula C26H42NO5, charge -1; SMILES C[C@H](CCC(=O)NCC(=O)[O-])[C@H]1CC[C@H]2[C@@H]3[C@@H](O)C[C@@H]4C[C@H](O)CC[C@]4(C)[C@H]3CC[C@]12C
Right side:
- glycoursodeoxycholate (inside): CHEBI:132030; formula C26H42NO5, charge -1; SMILES C[C@H](CCC(=O)NCC(=O)[O-])[C@H]1CC[C@H]2[C@@H]3[C@@H](O)C[C@@H]4C[C@H](O)CC[C@]4(C)[C@H]3CC[C@]12C
Reaction SMILES (left to right): [H][C@@]12C[C@H](O)CC[C@]1(C)[C@@]1([H])CC[C@@]3(C)[C@@]([H])(CC[C@]3([H])[C@H](C)CCC(=O)NCC(=O)[O-])[C@]1([H])[C@@H](O)C2>>[H][C@@]12C[C@H](O)CC[C@]1(C)[C@@]1([H])CC[C@@]3(C)[C@@]([H])(CC[C@]3([H])[C@H](C)CCC(=O)NCC(=O)[O-])[C@]1([H])[C@@H](O)C2
Status: approved, transport across a membrane, chemically balanced.

Enzymes curated in Swiss-Prot (13 proteins, 7 organisms):
- Mus musculus (Mouse): Slc51b, Organic solute transporter subunit beta (Q80WK2; experimental; PMID:16317684); Slc51a, Organic solute transporter subunit alpha (Q8R000; experimental; PMID:16317684); Slco1a5, Solute carrier organic anion transporter family member 1A5 (Q91YY5; by similarity)
- Rattus norvegicus (Rat): Slco1a5, Solute carrier organic anion transporter family member 1A5 (O88397; experimental; PMID:11093941)
- Bos taurus (Bovine): SLC51B, Organic solute transporter subunit beta (A0JNM1; by similarity); SLC51A, Organic solute transporter subunit alpha (Q3T124; by similarity)
- Danio rerio (Zebrafish) (Brachydanio rerio): slc51a, Organic solute transporter subunit alpha (Q66I08; by similarity)
- Homo sapiens (Human): SLCO1A2, Solute carrier organic anion transporter family member 1A2 (P46721; by similarity); SLC51A, Organic solute transporter subunit alpha (Q86UW1; by similarity); SLC51B, Organic solute transporter subunit beta (Q86UW2; by similarity)
- Leucoraja erinaceus (Little skate) (Raja erinacea): slc51b, Organic solute transporter subunit beta (Q90YM4; by similarity); slc51a, Organic solute transporter subunit alpha (Q90YM5; by similarity)
- Xenopus tropicalis (Western clawed frog) (Silurana tropicalis): slc51a, Organic solute transporter subunit alpha (A9ULC7; by similarity)

Literature: PMID:11093941, PMID:16317684
